MNXR101713: Maltooligosyltrehalose synthase (maltohexaose)

Reaction: alpha-maltohexaose = Maltotetraosyltrehalose
Not balanced or not checked.

The same reaction in each source database:
- BiGG MOTS3 (Maltooligosyltrehalose synthase (maltohexaose)): Maltotetraosyltrehalose = Maltohexaose
